Pathway: L-arginine biosynthesis
Organism: Pelagibacter ubique (strain HTCC1062)

Class: Amino-acid biosynthesis

Sub-pathway: L-arginine from L-ornithine and carbamoyl phosphate
Step 2 of 3: Argininosuccinate synthase, gene argG (SAR11_0294), UniProt Q4FNX4, EC 6.3.4.5
  L-citrulline + L-aspartate + ATP = 2-(N(omega)-L-arginino)succinate + AMP + diphosphate + H(+) [RHEA:10932]
  Location: Cytoplasm
  Evidence for the pathway: by sequence model
Step 3 of 3: Argininosuccinate lyase, gene argH (SAR11_0415), UniProt Q4FNK3, EC 4.3.2.1
  2-(N(omega)-L-arginino)succinate = fumarate + L-arginine [RHEA:24020]
  Location: Cytoplasm
  Evidence for the pathway: by sequence model

Sub-pathway: N(2)-acetyl-L-ornithine from L-glutamate
Step 2 of 4: Acetylglutamate kinase, gene argB (SAR11_0465), UniProt Q4FNF2, EC 2.7.2.8
  N-acetyl-L-glutamate + ATP = N-acetyl-L-glutamyl 5-phosphate + ADP [RHEA:14629]
  Location: Cytoplasm
  Function: Catalyzes the ATP-dependent phosphorylation of N-acetyl-L-glutamate.
  Evidence for the pathway: by sequence model
